Olfr1198 (MGI:MGI:3031032)
GO-CAM causal activity model. Organism: Mus musculus.

Annotated activities:
- Or4p23 acts causally upstream of or within sensory perception of smell [sequence alignment: PMID 14611657]
- Or4p23 acts causally upstream of or within G protein-coupled receptor signaling pathway [sequence alignment: PMID 14611657]
- Or4p23 has olfactory receptor activity [sequence alignment: PMID 14611657]
Other statements:
- Or4p23 (located in membrane) [sequence alignment: PMID 14611657]